A drug

[Efficacy]
Antineoplastic, Heparanase inhibitor

[Targets]
HPSE

[Pathways of the targets]
Proteoglycans in cancer (hsa05205)

This drug is Necuparanib (USAN/INN).
KEGG drug D11764

[Classification]
Target-based classification of drugs > Enzymes > Hydrolases (EC3) > Glycosidases > HPSE

[Comment]
Chemical structure group: DG03098

[Cross-references]
CAS: 1415139-34-2
PubChem: 405226630
